Regulon: AgaR regulon
Organism: Clostridium beijerincki NCIMB 8052
Source: RegPrecise 3
Regulator type: Transcription factor
Size: 8 genes in 3 operons
Method: comparative genomics reconstruction; positions are relative to the first gene's start codon
Biological process: N-acetylgalactosamine utilization
Regulator family: GntR/Others
Regulator locus tag: Cbei_4563
Regulog: AgaR - Clostridia-1

Regulated operons:
- agaA. Sites: CAAGTGGTAATTACCACTAA at -156 (score 5.9); AAACTGATAATGTCCACTTA at -58 (score 5.1). Genes: agaA (Cbei_4564): N-acetylgalactosamine-6-phosphate deacetylase (EC 3.5.1.25).
- agaR-nagB. Sites: TAAGTGGACATTATCAGTTT at -269 (score 5.1); TTAGTGGTAATTACCACTTG at -171 (score 5.9). Genes: agaR (Cbei_4563): Transcriptional regulator of N-Acetylgalactosamine utilization, GntR family; nagB (Cbei_4562): Glucosamine-6-phosphate deaminase (EC 3.5.99.6).
- Cbei_4539-Cbei_4538-Cbei_4537-agaK-Cbei_4535. Site: AAACTGGTAGTATCCAGTTA at -192 (score 4.8). Genes: Cbei_4539: Putative transcriptional regulator with PTS regulatory domain; Cbei_4538: PTS system, cellobiose-specific IIB component (EC 2.7.1.69); Cbei_4537: PTS system, lichenan-, cellobiose-specific IIA component (EC 2.7.1.69); PTS system, cellobiose-specific IIC component (EC 2.7.1.69); agaK (Cbei_4536): Predicted N-acetylgalactosamine kinase (EC 2.7.1.157); Cbei_4535: PTS system, cellobiose-specific IIC component (EC 2.7.1.69).
